SERPINA1-CTSG complex
Homo sapiens, CORUM

Functions: protein processing
Purification: surface plasmon resonance
Reference: PMID 15131125

Subunits (2):
- CTSG (cathepsin G): Cathepsin G
- SERPINA1 (serpin family A member 1): Alpha-1-antitrypsin
